1-4-Dihydroxy-2-naphthoate (cpd02295) in ModelSEED biochemistry

formula C11H7O4, charge -1, mass 203.0; SMILES O=C([O-])c1cc(O)c2ccccc2c1O; InChIKey VOJUXHHACRXLTD-UHFFFAOYSA-M

Synonyms: 1,4-Dihydroxy-2-naphthoate; 1,4-Dihydroxy-2-naphthoic acid; 1,4-dihydroxy-2-naphthoate; 1,4-dihydroxynaphthalene-2-carboxylate; 2-carboxy-1,4-naphthoquinol; DHNA

KEGG C03657; MetaCyc DIHYDROXYNAPHTHOATE; ChEBI 11173; BiGG dhna

Formed in:
- Succinylbenzoyl-CoA => CoA + 1-4-Dihydroxy-2-naphthoate (rxn02898, EC 4.1.3.36)
- H2O + 1,4-Dihydroxy-2-naphthoyl-CoA => CoA + H+ + 1-4-Dihydroxy-2-naphthoate (rxn05023, EC 3.1.2.28)
- Alizarin => DMAPP + 1-4-Dihydroxy-2-naphthoate (rxn25376)
- 2-amino-3-carboxy-1,4-naphthoquinone => 1-4-Dihydroxy-2-naphthoate (rxn59458)
Consumed in:
- 1-4-Dihydroxy-2-naphthoate + Phytyl diphosphate => CO2 + PPi + H+ + Demethylphylloquinone (rxn04673, EC 2.5.1.-)
- NAD + 1-4-Dihydroxy-2-naphthoate + all-trans-Heptaprenyl diphosphate <=> NADH + CO2 + PPi + H+ + 2dmmq7 (rxn05267)
- 1-4-Dihydroxy-2-naphthoate + Farnesylfarnesylgeraniol <=> CO2 + PPi + 2dmmq7 (rxn06943, EC 2.5.1.74)
- H+ + 1-4-Dihydroxy-2-naphthoate + Farnesylfarnesylgeraniol => CO2 + PPi + 2-Demethylmenaquinol 8 (rxn08333, EC 2.5.1.74)
- 1-4-Dihydroxy-2-naphthoate + Farnesylfarnesylgeraniol => CO2 + PPi + H+ + 2-Demethylmenaquinone 8 (rxn10093)
- 2 NADH + 3 H+ + 1-4-Dihydroxy-2-naphthoate <=> 2 H2O + 2 NAD + Menadione (rxn10844)
- 1-4-Dihydroxy-2-naphthoate + Farnesylfarnesylgeraniol <=> CO2 + PPi + H+ + 2-Demethylmenaquinone6 (rxn10846)
- 2 NADPH + 3 H+ + 1-4-Dihydroxy-2-naphthoate <=> 2 H2O + 2 NADP + Menadione (rxn10848)
- 1-4-Dihydroxy-2-naphthoate + trans-heptaprenyl diphosphate <=> CO2 + PPi + 2dmmq7 (rxn11247)
- all-trans-Hexaprenyl diphosphate + 1-4-Dihydroxy-2-naphthoate <=> CO2 + PPi + H+ + 2-Demethylmenaquinone6 (rxn13449)
- 1-4-Dihydroxy-2-naphthoate + TRANS-POLYISOPRENYL-PP <=> CO2 + PPi + Demethylmenaquinols (rxn21342, EC 2.5.1.74)
- H+ + 1-4-Dihydroxy-2-naphthoate + all-trans-Heptaprenyl diphosphate => CO2 + PPi + DMKH2-7 (rxn21343, EC 2.5.1.74)
- H+ + all-trans-Hexaprenyl diphosphate + 1-4-Dihydroxy-2-naphthoate => CO2 + PPi + DMKH2-6 (rxn21344, EC 2.5.1.74)
- H+ + Solanesyl diphosphate + 1-4-Dihydroxy-2-naphthoate => CO2 + PPi + DMKH2-9 (rxn21345, EC 2.5.1.74)
- H+ + 1-4-Dihydroxy-2-naphthoate + all-trans-Decaprenyl diphosphate => CO2 + PPi + DMKH2-10 (rxn21346, EC 2.5.1.74)
- H+ + 1-4-Dihydroxy-2-naphthoate + all-trans-undecaprenyl diphosphate => CO2 + PPi + DMKH2-11 (rxn21347, EC 2.5.1.74)
- H+ + 1-4-Dihydroxy-2-naphthoate + all-trans-dodecaprenyl diphosphate => CO2 + PPi + demethylmenaquinol-12 (rxn21348, EC 2.5.1.74)
- H+ + 1-4-Dihydroxy-2-naphthoate + all-trans-tridecaprenyl diphosphate => CO2 + PPi + DMKH2-13 (rxn21349, EC 2.5.1.74)
- H+ + 1-4-Dihydroxy-2-naphthoate + Phytyl diphosphate => CO2 + PPi + 3-phytyl-1,4-naphtoquinol (rxn24310, EC 2.5.1.-)
- 1-4-Dihydroxy-2-naphthoate => CO2 + H+ + 1,4-Naphthoquinone (rxn25368)
- 1-4-Dihydroxy-2-naphthoate <=> Lawsone (rxn25374)
- 37 1-4-Dihydroxy-2-naphthoate + 14 Farnesylfarnesylgeraniol <=> 27 CO2 + 14 PPi + 121 H+ + 47 2dmmq7 (rxn31476)
- 1-4-Dihydroxy-2-naphthoate + Polyprenyl diphosphate <=> CO2 + PPi + Demethylmenaquinol (rxn40487)
- 1-4-Dihydroxy-2-naphthoate + Acceptor <=> Donor-H2 + 1,4-diketo-2-naphthoate (rxn42688)
- H+ + 1-4-Dihydroxy-2-naphthoate + Acceptor <=> CO2 + 1,4-Naphthoquinone + Donor-H2 (rxn46172)
- DMAPP + 1-4-Dihydroxy-2-naphthoate => PPi + Alizarin (rxn48207)
- H+ + Geranylgeranyl diphosphate + 1-4-Dihydroxy-2-naphthoate => CO2 + PPi + DMKH2-4 (rxn48456)
- H+ + 1-4-Dihydroxy-2-naphthoate + an all-trans-polyprenyl diphosphate <=> CO2 + PPi + a 2-demethylmenaquinol (rxn49776)